Reaction: H(+) [side 1] + ADP [side 1] + 1-[(9Z,12Z,15Z)-octadecatrienoyl]-2-[(9Z)-octadecenoyl]-sn-glycero-3-phosphocholine [side 2] + phosphate [side 1] = ATP [side 1] + 1-[(9Z,12Z,15Z)-octadecatrienoyl]-2-[(9Z)-octadecenoyl]-sn-glycero-3-phosphocholine [side 1] + H2O [side 1]
Mass and charge balanced. Transport between compartments.
Compounds:
- H(+) (MNXM1; mnx:PROTON), H, charge 1, SMILES [H+]
- ADP (MNXM40333; chebi:456216), C10H12N5O10P2, charge -3, SMILES NC1=NC=NC2=C1N=CN2[C@@H]1O[C@H](COP(=O)([O-])OP(=O)([O-])[O-])[C@@H](O)[C@H]1O
- 1-[(9Z,12Z,15Z)-octadecatrienoyl]-2-[(9Z)-octadecenoyl]-sn-glycero-3-phosphocholine (MNXM9570; chebi:86127), C44H80NO8P, charge 0, SMILES CC/C=C\C/C=C\C/C=C\CCCCCCCC(=O)OC[C@H](COP(=O)([O-])OCC[N+](C)(C)C)OC(=O)CCCCCCC/C=C\CCCCCCCC
- phosphate (MNXM9; chebi:43474), HO4P, charge -2, SMILES [H]OP(=O)([O-])[O-]
- ATP (MNXM3; chebi:30616), C10H12N5O13P3, charge -4, SMILES NC1=NC=NC2=C1N=CN2[C@@H]1O[C@H](COP(=O)([O-])OP(=O)([O-])OP(=O)([O-])[O-])[C@@H](O)[C@H]1O
- H2O (WATER; mnx:WATER), H2O, charge 0, SMILES [H]O[H]

The same reaction in each source database:
- ModelSEED: H2O [inside] + ATP [inside] + 1-18:3-2-18:1-phosphatidylcholine [inside] = ADP [inside] + Phosphate [inside] + H+ [inside] + 1-18:3-2-18:1-phosphatidylcholine [outside]

Names: Mg2+-ATPase; 3.6.3.1-RXN.ce.metaexp.CPD-8089_CPD-8089; ATP phosphohydrolase (phospholipid-flipping); aminophospholipid-transporting ATPase; flippase; phospholipid-translocating ATPase
EC numbers: 3.6.3.1 (Transferred entry: 7.6.2.1)
Source identifiers: ModelSEED rxn18216
MetaNetX MNXR174543
